A lipid-related gene of Homo sapiens (LIPID MAPS Proteome Database).

EC Number: 5.5.1.4
Summary: This gene encodes an inositol-3-phosphate synthase enzyme. The encoded protein plays a critical role in the myo-inositol biosynthesis pathway by catalyzing the rate-limiting conversion of glucose 6-phosphate to myoinositol 1-phosphate. Alternatively spliced transcript variants encoding multiple isoforms have been observed for this gene, and a pseudogene of this gene is located on the short arm of chromosome 4. [provided by RefSeq, Nov 2011]
Biophysicochemical Properties: Kinetic parameters: KM=0.57 mM for 6-phosphate ; KM=8 uM for NAD ; pH dependence: Optimum pH is 8.0. ;
Catalytic Activity: D-glucose 6-phosphate = 1D-myo-inositol 3- phosphate.
Cofactor: Name=NAD(+); Xref=ChEBI
Enzyme Regulation: Inhibited by mood-stabilizing drugs such as valproate (VPA) and lithium. {ECO
Function: Key enzyme in myo-inositol biosynthesis pathway that catalyzes the conversion of glucose 6-phosphate to 1-myo-inositol 1-phosphate in a NAD-dependent manner. Rate-limiting enzyme in the synthesis of all inositol-containing compounds.
Induction: By glucose and lovastain. Up-regulation is prevented by mevalonic acid, farnesol, and geranylgeraniol. Up-regulated by E2F1.
Pathway: Polyol metabolism; myo-inositol biosynthesis; myo- inositol from D-glucose 6-phosphate: step 1/2.
Similarity: Belongs to the myo-inositol 1-phosphate synthase family.
Subcellular Location: Cytoplasm .
Tissue Specificity: Highly expressed in testis, ovary, heart, placenta and pancreas. Weakly expressed in blood leukocyte, thymus, skeletal muscle and colon.
KEGG pathways: Inositol phosphate metabolism; Metabolic pathways
Reactome pathways: Inositol phosphate metabolism; Synthesis of IP2, IP, and Ins in the cytosol
GO function: inositol-3-phosphate synthase activity (TAS)
GO process: inositol biosynthetic process (IEA); inositol phosphate metabolic process (TAS); phospholipid biosynthetic process (IEA); small molecule metabolic process (TAS)
GO component: cytosol (TAS)
Domains: Myo-inositol-1-phosphate synthase; Myo-inositol-1-phosphate synthase, GAPDH-like; NAD(P)-binding domain

Together, these records describe ISYNA1, inositol-3-phosphate synthase 1 (Homo sapiens).